4-tert-octylphenol
Gallus gallus, Comparative Toxicogenomics Database, MeSH C105260

4-tert-octylphenol binds to protein:
- ESR1 (PMID 11162928)

4-tert-octylphenol results in increased expression of mRNA:
- VTG2 (PMID 14551996)

Interactions in context:
- 4-tert-octylphenol inhibits the reaction [[6-fluorotestosterone co-treated with Norgestrel] binds to and results in increased activity of AR protein] (PMID 33049310)
- 4-tert-octylphenol binds to and results in increased activity of ESR1 protein (PMID 33049310)
